Protein lipoylation via endogenous pathway in Nitratidesulfovibrio vulgaris (strain DP4) (Desulfovibrio vulgaris)

Class: Protein modification

Sub-pathway: protein N(6)-(lipoyl)lysine from octanoyl-[acyl-carrier-protein]
Step 1 of 2: Octanoyltransferase, gene lipB (Dvul_2078), UniProt A1VF78, EC 2.3.1.181
  octanoyl-[ACP] + L-lysyl-[protein] = N(6)-octanoyl-L-lysyl-[protein] + holo-[ACP] + H(+) [RHEA:17665]
  Location: Cytoplasm
  Function: Catalyzes the transfer of endogenously produced octanoic acid from octanoyl-acyl-carrier-protein onto the lipoyl domains of lipoate-dependent enzymes. Lipoyl-ACP can also act as a substrate although octanoyl-ACP is likely to be the physiological substrate.
  Evidence for the pathway: by sequence model
Step 2 of 2: Lipoyl synthase, gene lipA (Dvul_2079), UniProt A1VF79, EC 2.8.1.8
  [[Fe-S] cluster scaffold protein carrying a second [4Fe-4S](2+) cluster] + N(6)-octanoyl-L-lysyl-[protein] + 2 oxidized [2Fe-2S]-[ferredoxin] + 2 S-adenosyl-L-methionine + 4 H(+) = [[Fe-S] cluster scaffold protein] + N(6)-[(R)-dihydrolipoyl]-L-lysyl-[protein] + 4 Fe(3+) + 2 hydrogen sulfide + 2 5'-deoxyadenosine + 2 L-methionine + 2 reduced [2Fe-2S]-[ferredoxin] [RHEA:16585]
  Cofactors: [4Fe-4S] cluster
  Location: Cytoplasm
  Evidence for the pathway: by sequence model
